MNXR176170: (R)-3-hydroxydecanoyl-CoA synthase

Reaction: CoA (MNXM727276) + (R)-3-Hydroxydecanoyl-[acyl-carrier protein] (MNXM728731) = ACP (MNXM740696) + (3R)-3-hydroxydecanoyl-CoA (MNXM9497)
Not balanced or not checked.
Compounds:
- CoA (MNXM727276; chebi:57287), C21H32N7O16P3S, charge -4, SMILES CC(C)(COP(=O)([O-])OP(=O)([O-])OC[C@H]1O[C@@H](N2C=NC3=C2N=CN=C3N)[C@H](O)[C@@H]1OP(=O)([O-])[O-])[C@@H](O)C(=O)NCCC(=O)NCCS
- (R)-3-Hydroxydecanoyl-[acyl-carrier protein] (MNXM728731; seedM:cpd11482)
- ACP (MNXM740696; seedM:cpd11493)
- (3R)-3-hydroxydecanoyl-CoA (MNXM9497; chebi:74272), C31H50N7O18P3S, charge -4, SMILES CCCCCCC[C@@H](O)CC(=O)SCCNC(=O)CCNC(=O)[C@H](O)C(C)(C)COP(=O)([O-])OP(=O)([O-])OC[C@H]1O[C@@H](N2C=NC3=C2N=CN=C3N)[C@H](O)[C@@H]1OP(=O)([O-])[O-]
EC numbers: 2.4.1.-

The same reaction in each source database:
- ModelSEED rxn22146 ((R)-3-hydroxydecanoyl-CoA synthase; RXN-11797.c): CoA + (R)-3-Hydroxydecanoyl-[acyl-carrier protein] = ACP + (R)-3-hydroxydecanoyl-CoA
